Predicted human protein complexes, hu.MAP 2.0, confidence level 2 of 5 (1 is the highest)

Complex 01818: UBXN2B, FAM89A
Complex 01820: SUPT20H, SUPT3H, SGF29, TAF6L
Complex 01829: RABL2A, CCDC34
Complex 01830: KIR2DS2, KIR3DL1, KIR2DS1, KIR2DS5, KIR3DP1
Complex 01831: GNPDA2, AMDHD2, GNPDA1
Complex 01836: ZNF414, KDM4B
Complex 01843: NECTIN3, NECTIN1
Complex 01850: APLP2, APBB2, APLP1
Complex 01863: DDX56, NOP53, PUM3, PWP1, RRP9
Complex 01864: IMPA1, PPA2
Complex 01865: KIF18A, KIFBP, KIF15
Complex 01866: DYRK1B, FAM53C, CEFIP
Complex 01871: CES2, APP
Complex 01881: LATS1, LATS2, MOB1B
Complex 01883: ALDOA, ENO1, YKT6
Complex 01889: IGFL3, NUDT1
Complex 01894: MATN1, MATN4
Complex 01895: CDK5RAP3, DDRGK1, UFL1
Complex 01896: ARHGEF37, DNMBP, FBXO8, BIN3
Complex 01905: DNAAF2, UBE3D
Complex 01907: LIMA1, DBN1
Complex 01909: FKBP6, OSBP
Complex 01910: TKTL2, CFL2
Complex 01913: TAFA3, FUOM
Complex 01914: UBE2E3, RNF10
Complex 01918: ARID3A, ARID3C, ARID3B
Complex 01920: DNAJC17, DUS3L
Complex 01927: CHN1, CHN2
Complex 01929: GORASP1, GOLGA2, CLIP1, CCNJ
Complex 01936: CYFIP2, WASF3
Complex 01940: BTNL8, OSBP2
Complex 01942: IKBKG, IKBKB, CHUK
Complex 01948: ZBTB42, ZBTB18
Complex 01951: DNAJB11, SDF2L1, SDF2
Complex 01954: COG1, COG4, COG6, COG3, COG7, COG2, COG8, COG5
Complex 01962: SLFN12, PDLIM7
Complex 01963: L3MBTL2, PCGF6, TFDP1, E2F6, MGA
Complex 01977: SSBP3, LHX2
Complex 01979: DDC, BSG
Complex 01980: RABGAP1L, PXDC1